Organism: Bos taurus
Source: CORUM 5.0

Subunits:
SEC61A1
SEC61B
SEC61G
SEC62
SEC63

Complex: Sec61-Sec62-Sec63 complex